ubiquitin carboxyl-terminal hydrolase CYLD
KEGG ortholog K08601
Symbol: CYLD, USLP2
EC: 3.4.19.12

[Pathways]
- MAPK signaling pathway - fly (map04013)
- NF-kappa B signaling pathway (map04064)
- Necroptosis (map04217)
- Osteoclast differentiation (map04380)
- RIG-I-like receptor signaling pathway (map04622)
- C-type lectin receptor signaling pathway (map04625)
- TNF signaling pathway (map04668)

[Diseases]
- Brooke-Spiegler syndrome (H00827)
- Familial cylindromatosis (H00828)
- Multiple familial trichoepithelioma (H00829)
- Frontotemporal dementia and amyotrophic lateral sclerosis (H02342)

[Functional classification]
- KEGG Orthology (KO) > Brite Hierarchies > Protein families: metabolism > Peptidases and inhibitors
- KEGG Orthology (KO) > Brite Hierarchies > Protein families: genetic information processing > Ubiquitin system
- Enzymes > 3. Hydrolases > 3.4  Acting on peptide bonds (peptidases) > 3.4.19  Omega peptidases > 3.4.19.12  ubiquitinyl hydrolase 1
- Peptidases and inhibitors > Cysteine peptidases > Family C67
- Ubiquitin system > Deubiquitinating enzyme (DUB) > Ubiquitin-specific proteases (UBPs) > UBP/USP

[Genes in model organisms]
- Homo sapiens (human): CYLD
- Mus musculus (house mouse): Cyld
- Drosophila melanogaster (fruit fly): CYLD
- Caenorhabditis elegans (nematode): cyld-1
- Rattus norvegicus (rat): Cyld
- Danio rerio (zebrafish): cyld, cyldl

[Cross-references]
- GO: 0004843

[References]
- Bignell GR et al. Identification of the familial cylindromatosis tumour-suppressor gene. Nat Genet 25:160-5 (2000) doi:10.1038/76006
- Gao J et al. CYLD regulates angiogenesis by mediating vascular endothelial cell migration. Blood 115:4130-7 (2010) doi:10.1182/blood-2009-10-248526
- Tauriello DV et al. Loss of the tumor suppressor CYLD enhances Wnt/beta-catenin signaling through K63-linked ubiquitination of Dvl. Mol Cell 37:607-19 (2010) doi:10.1016/j.molcel.2010.01.035
